Organism: Ehrlichia ruminantium (strain Gardel)

Member: Glycerol-3-phosphate dehydrogenase [NAD(P)+], gene gpsA (ERGA_CDS_06830), UniProt Q5FG15, EC 1.1.1.94
  dihydroxyacetone phosphate + NADH + H(+) => sn-glycerol 3-phosphate + NAD(+) [RHEA:11092]
  dihydroxyacetone phosphate + NADPH + H(+) => sn-glycerol 3-phosphate + NADP(+) [RHEA:11096]
  Location: Cytoplasm
  Function: Catalyzes the reduction of the glycolytic intermediate dihydroxyacetone phosphate (DHAP) to sn-glycerol 3-phosphate (G3P), the key precursor for phospholipid synthesis.
  Evidence for the pathway: by sequence model

Pathway: glycerophospholipid metabolism (membrane lipid metabolism) in Ehrlichia ruminantium (strain Gardel).
